Automatic matches of the figure's words to Homo sapiens gene names (unchecked): PRKACB, PRKAR1B, PRKACG, PRKACA, PRKAR2A, PRKAR1A, PRKAR2B

Caption: Development of a PKA sensor compatible with 2-photon Fluorescence Lifetime Imaging Microscopy (2pFLIM). (A) Diagram illustrating how PKA activity induces FRET in the reporter. Upon phosophrylation by PKA, the substrate region binds FHA domain, bringing the donor and acceptor together and resulting in FRET. The phosphorylated reporter leads to an increase of acceptor:donor emission ratio, as well as a decrease in donor fluorescence lifetime because of an additional energy transfer pathway. (B) Schematic of the original PKA reporter AKAR3 (Allen and Zhang, ) and three new PKA reporters.
Paper: A PKA activity sensor for quantitative analysis of endogenous GPCR signaling via 2-photon FRET-FLIM imaging. Yao Chen, et al. Front Pharmacol. 2014;5:56. PMC3980114, F1
Pathway figure: Development of a PKA sensor compatible with 2-photon Fluorescence Lifetime Imaging Microscopy (2pFLIM)
